MNXR155203: Choline phosphotransferase(C18:2,C18:2)

Reaction: Diacylglycerol(plasmodium,C18:2,C18:2) + CDP-choline = Phosphatidyl choline(plasmodium,C18:2,C18:2) + CMP
Not balanced or not checked.
Compounds:
- Diacylglycerol(plasmodium,C18:2,C18:2) (MNXM1092781; biggM:dag_pf_18_2_18_2)
- CDP-choline (MNXM1103046; chebi:58779), C14H25N4O11P2, charge -1, SMILES C[N+](C)(C)CCOP(=O)([O-])OP(=O)([O-])OC[C@H]1O[C@@H](N2C=CC(N)=NC2=O)[C@H](O)[C@@H]1O
- Phosphatidyl choline(plasmodium,C18:2,C18:2) (MNXM1093832; biggM:pchol_pf_18_2_18_2)
- CMP (MNXM1103302; chebi:60377), C9H12N3O8P, charge -2, SMILES NC1=NC(=O)N([C@@H]2O[C@H](COP(=O)([O-])[O-])[C@@H](O)[C@H]2O)C=C1

The same reaction in each source database:
- BiGG CEPTC_18_2_18_3 (Choline phosphotransferase(C18:2,C18:2)): CMP C9H12N3O8P + H+ + Phosphatidyl choline(plasmodium,C18:2,C18:2) = CDPcholine C14H25N4O11P2 + Diacylglycerol(plasmodium,C18:2,C18:2)
